phosphatidyl-N-methylethanolamine N-methyltransferase
Rhea reaction RHEA:32735

Enzyme classification: EC 2.1.1.71, phosphatidyl-N-methylethanolamine N-methyltransferase
Equation: a 1,2-diacyl-sn-glycero-3-phospho-N-methylethanolamine + S-adenosyl-L-methionine = a 1,2-diacyl-sn-glycero-3-phospho-N,N-dimethylethanolamine + S-adenosyl-L-homocysteine + H(+)
Left side:
- a 1,2-diacyl-sn-glycero-3-phospho-N-methylethanolamine [1,2-diacyl-sn-glycero-3-phospho-N-methylethanolamine zwitterion]: CHEBI:64573; formula C8H14NO8PR2, charge 0; SMILES [1*]C(=O)OC[C@H](COP(=O)([O-])OCC[NH2+]C)OC([2*])=O
- S-adenosyl-L-methionine [S-adenosyl-L-methionine zwitterion]: CHEBI:59789; formula C15H23N6O5S, charge 1; SMILES C[S+](CC[C@H]([NH3+])C(=O)[O-])C[C@H]1O[C@@H](n2cnc3c(N)ncnc32)[C@H](O)[C@@H]1O
Right side:
- a 1,2-diacyl-sn-glycero-3-phospho-N,N-dimethylethanolamine [1,2-diacyl-sn-glycero-3-phospho-N,N-dimethylethanolamine zwitterion]: CHEBI:64572; formula C9H16NO8PR2, charge 0; SMILES [1*]C(=O)OC[C@H](COP(=O)([O-])OCC[NH+](C)C)OC([2*])=O
- S-adenosyl-L-homocysteine [S-adenosyl-L-homocysteine zwitterion]: CHEBI:57856; formula C14H20N6O5S, charge 0; SMILES Nc1ncnc2c1ncn2[C@@H]1O[C@H](CSCC[C@H]([NH3+])C(=O)[O-])[C@@H](O)[C@H]1O
- H(+) [hydron]: CHEBI:15378; formula H, charge 1; SMILES [H+]
Reaction SMILES (left to right): [1*]C(=O)OC[C@H](COP(=O)([O-])OCC[NH2+]C)OC([2*])=O.C[S+](CC[C@H]([NH3+])C(=O)[O-])C[C@H]1O[C@@H](N2C=NC3=C2N=CN=C3N)[C@H](O)[C@@H]1O>>[1*]C(=O)OC[C@H](COP(=O)([O-])OCC[NH+](C)C)OC([2*])=O.NC1=NC=NC2=C1N=CN2[C@@H]1O[C@H](CSCC[C@H]([NH3+])C(=O)[O-])[C@@H](O)[C@H]1O.[H+]
Status: approved, chemically balanced.
Gene Ontology function: GO:0000773 phosphatidyl-N-methylethanolamine N-methyltransferase activity
Cross-references: MetaCyc 2.1.1.71-RXN; KEGG R03424
General form of 4 reaction(s):
- 1,2-di-(9Z-octadecenoyl)-sn-glycero-3-phospho-N-methylethanolamine + S-adenosyl-L-methionine = 1,2-di-(9Z-octadecenoyl)-sn-glycero-3-phospho-N,N-dimethylethanolamine + S-adenosyl-L-homocysteine + H(+) (RHEA:46112)
- 1,2-di-(9Z,12Z-octadecadienoyl)-sn-glycero-3-phospho-N-methylethanolamine + S-adenosyl-L-methionine = 1,2-di-(9Z,12Z-octadecadienoyl)-sn-glycero-3-phospho-N,N-dimethylethanolamine + S-adenosyl-L-homocysteine + H(+) (RHEA:70743)
- 1,2-di-(9Z,12Z,15Z-octadecatrienoyl)-sn-glycero-3-phospho-N-methylethanolamine + S-adenosyl-L-methionine = 1,2-di-(9Z,12Z,15Z-octadecatrienoyl)-sn-glycero-3-phospho-N,N-dimethylethanolamine + S-adenosyl-L-homocysteine + H(+) (RHEA:70755)
- 1-hexadecanoyl-2-(4Z,7Z,10Z,13Z,16Z,19Z-docosahexaenoyl)-sn-glycero-3-phospho-N-methylethanolamine + S-adenosyl-L-methionine = 1-hexadecanoyl-2-(4Z,7Z,10Z,13Z,16Z,19Z-docosahexaenoyl)-sn-glycero-3-phospho-N,N-dimethylethanolamine + S-adenosyl-L-homocysteine + H(+) (RHEA:70767)

Enzymes curated in Swiss-Prot (11 proteins, 10 organisms):
- Homo sapiens (Human): PEMT, Phosphatidylethanolamine N-methyltransferase (Q9UBM1; physiological direction left-to-right; experimental; PMID:12431977, PMID:15927961, PMID:20860552)
- Neurospora crassa (strain ATCC 24698 / 74-OR23-1A / CBS 708.71 / DSM 1257 / FGSC 987): chol-2, Phosphatidyl-N-methylethanolamine N-methyltransferase (Q7S5W9; experimental; PMID:6060457)
- Saccharomyces cerevisiae (strain ATCC 204508 / S288c) (Baker's yeast): OPI3, Phosphatidyl-N-methylethanolamine N-methyltransferase (P05375; experimental; PMID:2198947, PMID:22001639, PMID:2445736, PMID:2684666)
- Arabidopsis thaliana (Mouse-ear cress): PLMT, Phosphatidyl-N-methylethanolamine N-methyltransferase (Q9SAH5; by sequence model)
- Aspergillus nidulans (strain FGSC A4 / ATCC 38163 / CBS 112.46 / NRRL 194 / M139) (Emericella nidulans): choC, Phosphatidyl-N-methylethanolamine N-methyltransferase (C8VRV0; by sequence model)
- Bos taurus (Bovine): PEMT, Phosphatidylethanolamine N-methyltransferase (Q7YRH6; by sequence model)
- Dictyostelium discoideum (Social amoeba): pemtB, Phosphatidylethanolamine N-methyltransferase B (Q54H80; by sequence model); pemtA, Phosphatidylethanolamine N-methyltransferase A (Q54SD5; by sequence model)
- Mus musculus (Mouse): Pemt, Phosphatidylethanolamine N-methyltransferase (Q61907; physiological direction left-to-right; curator inference; PMID:9371769)
- Rattus norvegicus (Rat): Pemt, Phosphatidylethanolamine N-methyltransferase (Q08388; physiological direction left-to-right; curator inference; PMID:3182818, PMID:3680298, PMID:8344945)
- Schizosaccharomyces pombe (strain 972 / ATCC 24843) (Fission yeast): cho1, Phosphatidyl-N-methylethanolamine N-methyltransferase (O74827; curator inference; PMID:9755189)

Literature: PMID:16681378, PMID:438165, PMID:3680298, PMID:25437
